# UDP-L-rhamnose:flavonol-3-O-D-glucoside L-rhamnosyltransferase
KEGG reaction R12046

Equation
Kaempferol 3-O-glucoside + UDP-L-rhamnose <=> Kaempferol-3-O-rutinoside + UDP

Compounds
- UDP (C00015, C9H14N2O12P2)
- UDP-L-rhamnose (C02199, C15H24N2O16P2)
- Kaempferol 3-O-glucoside (C12249, C21H20O11)
- Kaempferol-3-O-rutinoside (C21833, C27H30O15)

Substrate-product pairs
- Kaempferol 3-O-glucoside / Kaempferol-3-O-rutinoside (RC00059)

Pathways
- Flavone and flavonol biosynthesis (map00944)
- Biosynthesis of secondary metabolites (map01110)

Enzymes
- flavonol-3-O-glucoside L-rhamnosyltransferase (EC 2.4.1.159)

Orthologs
- flavonol-3-O-glucoside L-rhamnosyltransferase (FG2, K22772)

References
- Rojas Rodas F et al. Linkage mapping, molecular cloning and functional analysis of soybean gene Fg2 encoding flavonol 3-O-glucoside (1 --> 6) rhamnosyltransferase. Plant Mol Biol 84:287-300 (2014) PMID:24072327
